Reaction class: C1b-C1c:C1c+*+*-*+C6a+N1a:C1b-C1b
KEGG reaction class RC02967 (atom-type changes at the reaction centre, the different atoms and the matched atoms)

Substrate-product pairs
  L-Phenylalanine / L-Homophenylalanine

Reactions
  L-Phenylalanine <=> L-Homophenylalanine (R08690)

Pathways
  Glucosinolate biosynthesis (rn00966)
  Biosynthesis of secondary metabolites (rn01110)
